Heterotrimeric GPCR signaling pathway (through_G alpha s_ACs_PKA_BRaf_and_ERKcascade)(canonical) ( GPCR signaling (G alpha s, PKA and ERK) ) (part 8 of 13)
Source: INOH, through Pathway Commons. Organism: Homo sapiens.
These relations were computed from reaction records, so a cited paper may support only one of the underlying steps. Where INOH names a whole class, such as kinases, every member is listed, tested or not.

Binary relations derived from the pathway's reactions:
- Found in complexes with one another: FZD4, IL3 [PMID 14734786].
- Found in complexes with one another: FZD4, IL4 [PMID 14734786].
- Found in complexes with one another: FZD4, IL5 [PMID 14734786].
- Found in complexes with one another: FZD4, IL6 [PMID 14734786].
- Found in complexes with one another: FZD4, IL7 [PMID 14734786].
- Found in complexes with one another: FZD4, IL9 [PMID 14734786].
- Found in complexes with one another: FZD4, INHA [PMID 14734786].
- Found in complexes with one another: FZD4, INHBA [PMID 14734786].
- Found in complexes with one another: FZD4, INHBB [PMID 14734786].
- Found in complexes with one another: FZD4, INHBC [PMID 14734786].
- Found in complexes with one another: FZD4, INHBE [PMID 14734786].
- Found in complexes with one another: FZD4, INS [PMID 14734786].
- Found in complexes with one another: FZD4, JAG1 [PMID 14734786].
- Found in complexes with one another: FZD4, JAG2 [PMID 14734786].
- Found in complexes with one another: FZD4, KITLG [PMID 14734786].
- Found in complexes with one another: FZD4, KNG1 [PMID 14734786].
- Found in complexes with one another: FZD4, LEP [PMID 14734786].
- Found in complexes with one another: FZD4, LHB [PMID 14734786].
- Found in complexes with one another: FZD4, LIF [PMID 14734786].
- Found in complexes with one another: FZD4, LTA [PMID 14734786].
- Found in complexes with one another: FZD4, MLN [PMID 14734786].
- Found in complexes with one another: FZD4, MSTN [PMID 14734786].
- Found in complexes with one another: FZD4, NDP [PMID 14734786, 19837033].
- Found in complexes with one another: FZD4, NGF [PMID 14734786].
- Found in complexes with one another: FZD4, NODAL [PMID 14734786].
- Found in complexes with one another: FZD4, NPPA [PMID 14734786].
- Found in complexes with one another: FZD4, NPY [PMID 14734786].
- Found in complexes with one another: FZD4, NRG1 [PMID 14734786].
- Found in complexes with one another: FZD4, NRG2 [PMID 14734786].
- Found in complexes with one another: FZD4, NRG3 [PMID 14734786].
- Found in complexes with one another: FZD4, NRG4 [PMID 14734786].
- Found in complexes with one another: FZD4, NTF3 [PMID 14734786].
- Found in complexes with one another: FZD4, NTF4 [PMID 14734786].
- Found in complexes with one another: FZD4, OXT [PMID 14734786].
- Found in complexes with one another: FZD4, PDGFA [PMID 14734786].
- Found in complexes with one another: FZD4, PDGFB [PMID 14734786].
- Found in complexes with one another: FZD4, POMC [PMID 14734786].
- Found in complexes with one another: FZD4, PPY [PMID 14734786].
- Found in complexes with one another: FZD4, PRL [PMID 14734786].
- Found in complexes with one another: FZD4, PRLH [PMID 14734786].
- Found in complexes with one another: FZD4, PYY [PMID 14734786].
- Found in complexes with one another: FZD4, SCT [PMID 14734786].
- Found in complexes with one another: FZD4, SHH [PMID 14734786].
- Found in complexes with one another: FZD4, SST [PMID 14734786].
- Found in complexes with one another: FZD4, TAC1 [PMID 14734786].
- Found in complexes with one another: FZD4, TAC3 [PMID 14734786].
- Found in complexes with one another: FZD4, TGFA [PMID 14734786].
- Found in complexes with one another: FZD4, TGFB1 [PMID 14734786].
- Found in complexes with one another: FZD4, TGFB2 [PMID 14734786].
- Found in complexes with one another: FZD4, TGFB3 [PMID 14734786].
- Found in complexes with one another: FZD4, THPO [PMID 14734786].
- Found in complexes with one another: FZD4, TNF [PMID 14734786].
- Found in complexes with one another: FZD4, TNFSF10 [PMID 14734786].
- Found in complexes with one another: FZD4, TRH [PMID 14734786].
- Found in complexes with one another: FZD4, TSHB [PMID 14734786].
- Found in complexes with one another: FZD4, TXLNA [PMID 14734786].
- Found in complexes with one another: FZD4, VEGFA [PMID 14734786].
- Found in complexes with one another: FZD4, VEGFB [PMID 14734786].
- Found in complexes with one another: FZD4, VEGFC [PMID 14734786].
- Found in complexes with one another: FZD4, VEGFD [PMID 14734786].
- Found in complexes with one another: FZD4, VIP [PMID 14734786].
- Found in complexes with one another: FZD4, WNT1 [PMID 14734786].
- Found in complexes with one another: FZD4, WNT10A [PMID 14734786].
- Found in complexes with one another: FZD4, WNT10B [PMID 14734786].
- Found in complexes with one another: FZD4, WNT11 [PMID 14734786].
- Found in complexes with one another: FZD4, WNT16 [PMID 14734786].
- Found in complexes with one another: FZD4, WNT2 [PMID 14734786].
- Found in complexes with one another: FZD4, WNT2B [PMID 14734786].
- Found in complexes with one another: FZD4, WNT3 [PMID 14734786].
- Found in complexes with one another: FZD4, WNT3A [PMID 14734786].
- Found in complexes with one another: FZD4, WNT4 [PMID 14734786].
- Found in complexes with one another: FZD4, WNT5A [PMID 14734786].
- Found in complexes with one another: FZD4, WNT5B [PMID 14734786].
- Found in complexes with one another: FZD4, WNT6 [PMID 14734786].
- Found in complexes with one another: FZD4, WNT7A [PMID 14734786].
- Found in complexes with one another: FZD4, WNT7B [PMID 14734786].
- Found in complexes with one another: FZD4, WNT8A [PMID 14734786].
- Found in complexes with one another: FZD4, WNT8B [PMID 14734786].
- Found in complexes with one another: FZD4, WNT9A [PMID 14734786].
- Found in complexes with one another: FZD4, WNT9B [PMID 14734786].
- Found in complexes with one another: FZD5, GNAS, GNB3, GNGT2 [PMID 14734786].
- Found in complexes with one another: FZD5, GNB5 [PMID 14734786].
- Found in complexes with one another: AGT, FZD5 [PMID 14734786].
- Found in complexes with one another: AREG, FZD5 [PMID 14734786].
- Found in complexes with one another: AVP, FZD5 [PMID 14734786].
- Found in complexes with one another: BDNF, FZD5 [PMID 14734786].
- Found in complexes with one another: BMP10, FZD5 [PMID 14734786].
- Found in complexes with one another: BMP15, FZD5 [PMID 14734786].
- Found in complexes with one another: BMP2, FZD5 [PMID 14734786].
- Found in complexes with one another: BMP3, FZD5 [PMID 14734786].
- Found in complexes with one another: BMP4, FZD5 [PMID 14734786].
- Found in complexes with one another: BMP5, FZD5 [PMID 14734786].
- Found in complexes with one another: BMP6, FZD5 [PMID 14734786].
- Found in complexes with one another: BMP7, FZD5 [PMID 14734786].
- Found in complexes with one another: BMP8B, FZD5 [PMID 14734786].
- Found in complexes with one another: BTC, FZD5 [PMID 14734786].
- Found in complexes with one another: CALCA, FZD5 [PMID 14734786].
- Found in complexes with one another: CALCB, FZD5 [PMID 14734786].
- Found in complexes with one another: CCK, FZD5 [PMID 14734786].
- Found in complexes with one another: CD40LG, FZD5 [PMID 14734786].
- Found in complexes with one another: CD80, FZD5 [PMID 14734786].
- Found in complexes with one another: CD86, FZD5 [PMID 14734786].
- Found in complexes with one another: CGA, FZD5 [PMID 14734786].
- Found in complexes with one another: CRH, FZD5 [PMID 14734786].
- Found in complexes with one another: CSF2, FZD5 [PMID 14734786].
- Found in complexes with one another: CSF3, FZD5 [PMID 14734786].
- Found in complexes with one another: CXCL8, FZD5 [PMID 14734786].
- Found in complexes with one another: DBI, FZD5 [PMID 14734786].
- Found in complexes with one another: DHH, FZD5 [PMID 14734786].
- Found in complexes with one another: DLL1, FZD5 [PMID 14734786].
- Found in complexes with one another: DLL3, FZD5 [PMID 14734786].
- Found in complexes with one another: DLL4, FZD5 [PMID 14734786].
- Found in complexes with one another: EDN1, FZD5 [PMID 14734786].
- Found in complexes with one another: EDN2, FZD5 [PMID 14734786].
- Found in complexes with one another: EDN3, FZD5 [PMID 14734786].
- Found in complexes with one another: EGF, FZD5 [PMID 14734786].
- Found in complexes with one another: EPO, FZD5 [PMID 14734786].
- Found in complexes with one another: EREG, FZD5 [PMID 14734786].
- Found in complexes with one another: FASLG, FZD5 [PMID 14734786].
- Found in complexes with one another: FGF1, FZD5 [PMID 14734786].
- Found in complexes with one another: FGF10, FZD5 [PMID 14734786].
- Found in complexes with one another: FGF11, FZD5 [PMID 14734786].
- Found in complexes with one another: FGF13, FZD5 [PMID 14734786].
- Found in complexes with one another: FGF14, FZD5 [PMID 14734786].
- Found in complexes with one another: FGF16, FZD5 [PMID 14734786].
- Found in complexes with one another: FGF17, FZD5 [PMID 14734786].
- Found in complexes with one another: FGF18, FZD5 [PMID 14734786].
- Found in complexes with one another: FGF19, FZD5 [PMID 14734786].
- Found in complexes with one another: FGF2, FZD5 [PMID 14734786].
- Found in complexes with one another: FGF20, FZD5 [PMID 14734786].
- Found in complexes with one another: FGF21, FZD5 [PMID 14734786].
- Found in complexes with one another: FGF22, FZD5 [PMID 14734786].
- Found in complexes with one another: FGF23, FZD5 [PMID 14734786].
- Found in complexes with one another: FGF3, FZD5 [PMID 14734786].
- Found in complexes with one another: FGF4, FZD5 [PMID 14734786].
- Found in complexes with one another: FGF5, FZD5 [PMID 14734786].
- Found in complexes with one another: FGF6, FZD5 [PMID 14734786].
- Found in complexes with one another: FGF7, FZD5 [PMID 14734786].
- Found in complexes with one another: FGF8, FZD5 [PMID 14734786].
- Found in complexes with one another: FGF9, FZD5 [PMID 14734786].
- Found in complexes with one another: FSHB, FZD5 [PMID 14734786].
- Found in complexes with one another: FZD5, GAL [PMID 14734786].
- Found in complexes with one another: FZD5, GAST [PMID 14734786].
- Found in complexes with one another: FZD5, GCG [PMID 14734786].
- Found in complexes with one another: FZD5, GDF10 [PMID 14734786].
- Found in complexes with one another: FZD5, GDF11 [PMID 14734786].
- Found in complexes with one another: FZD5, GDF2 [PMID 14734786].
- Found in complexes with one another: FZD5, GDF3 [PMID 14734786].
- Found in complexes with one another: FZD5, GDF5 [PMID 14734786].
- Found in complexes with one another: FZD5, GDF6 [PMID 14734786].
- Found in complexes with one another: FZD5, GDF7 [PMID 14734786].
- Found in complexes with one another: FZD5, GDF9 [PMID 14734786].
- Found in complexes with one another: FZD5, GDNF [PMID 14734786].
- Found in complexes with one another: FZD5, GH1 [PMID 14734786].
- Found in complexes with one another: FZD5, GHRH [PMID 14734786].
- Found in complexes with one another: FZD5, GIP [PMID 14734786].
- Found in complexes with one another: FZD5, GNRH1 [PMID 14734786].
- Found in complexes with one another: FZD5, GRP [PMID 14734786].
- Found in complexes with one another: FZD5, HBEGF [PMID 14734786].
- Found in complexes with one another: FZD5, HGF [PMID 14734786].
- Found in complexes with one another: FZD5, IFNA1 [PMID 14734786].
- Found in complexes with one another: FZD5, IFNA10 [PMID 14734786].
- Found in complexes with one another: FZD5, IFNA13 [PMID 14734786].
- Found in complexes with one another: FZD5, IFNA14 [PMID 14734786].
- Found in complexes with one another: FZD5, IFNA16 [PMID 14734786].
- Found in complexes with one another: FZD5, IFNA17 [PMID 14734786].
- Found in complexes with one another: FZD5, IFNA2 [PMID 14734786].
- Found in complexes with one another: FZD5, IFNA21 [PMID 14734786].
- Found in complexes with one another: FZD5, IFNA4 [PMID 14734786].
- Found in complexes with one another: FZD5, IFNA5 [PMID 14734786].
- Found in complexes with one another: FZD5, IFNA6 [PMID 14734786].
- Found in complexes with one another: FZD5, IFNA7 [PMID 14734786].
- Found in complexes with one another: FZD5, IFNA8 [PMID 14734786].
- Found in complexes with one another: FZD5, IFNB1 [PMID 14734786].
- Found in complexes with one another: FZD5, IFNG [PMID 14734786].
- Found in complexes with one another: FZD5, IFNW1 [PMID 14734786].
- Found in complexes with one another: FZD5, IGF1 [PMID 14734786].
- Found in complexes with one another: FZD5, IGF2 [PMID 14734786].
- Found in complexes with one another: FZD5, IHH [PMID 14734786].
- Found in complexes with one another: FZD5, IL10 [PMID 14734786].
- Found in complexes with one another: FZD5, IL11 [PMID 14734786].
- Found in complexes with one another: FZD5, IL12A [PMID 14734786].
- Found in complexes with one another: FZD5, IL12B [PMID 14734786].
- Found in complexes with one another: FZD5, IL13 [PMID 14734786].
- Found in complexes with one another: FZD5, IL15 [PMID 14734786].
- Found in complexes with one another: FZD5, IL16 [PMID 14734786].
- Found in complexes with one another: FZD5, IL17A [PMID 14734786].
- Found in complexes with one another: FZD5, IL18 [PMID 14734786].
- Found in complexes with one another: FZD5, IL1A [PMID 14734786].
- Found in complexes with one another: FZD5, IL1B [PMID 14734786].
- Found in complexes with one another: FZD5, IL3 [PMID 14734786].
- Found in complexes with one another: FZD5, IL4 [PMID 14734786].
- Found in complexes with one another: FZD5, IL5 [PMID 14734786].
- Found in complexes with one another: FZD5, IL6 [PMID 14734786].
- Found in complexes with one another: FZD5, IL7 [PMID 14734786].
- Found in complexes with one another: FZD5, IL9 [PMID 14734786].
- Found in complexes with one another: FZD5, INHA [PMID 14734786].
- Found in complexes with one another: FZD5, INHBA [PMID 14734786].
- Found in complexes with one another: FZD5, INHBB [PMID 14734786].
- Found in complexes with one another: FZD5, INHBC [PMID 14734786].
- Found in complexes with one another: FZD5, INHBE [PMID 14734786].
- Found in complexes with one another: FZD5, INS [PMID 14734786].
- Found in complexes with one another: FZD5, JAG1 [PMID 14734786].
- Found in complexes with one another: FZD5, JAG2 [PMID 14734786].
- Found in complexes with one another: FZD5, KITLG [PMID 14734786].
- Found in complexes with one another: FZD5, KNG1 [PMID 14734786].
- Found in complexes with one another: FZD5, LEP [PMID 14734786].
- Found in complexes with one another: FZD5, LHB [PMID 14734786].
- Found in complexes with one another: FZD5, LIF [PMID 14734786].
- Found in complexes with one another: FZD5, LTA [PMID 14734786].
- Found in complexes with one another: FZD5, MLN [PMID 14734786].
- Found in complexes with one another: FZD5, MSTN [PMID 14734786].
- Found in complexes with one another: FZD5, NDP [PMID 14734786].
- Found in complexes with one another: FZD5, NGF [PMID 14734786].
- Found in complexes with one another: FZD5, NODAL [PMID 14734786].
- Found in complexes with one another: FZD5, NPPA [PMID 14734786].
- Found in complexes with one another: FZD5, NPY [PMID 14734786].
- Found in complexes with one another: FZD5, NRG1 [PMID 14734786].
- Found in complexes with one another: FZD5, NRG2 [PMID 14734786].
- Found in complexes with one another: FZD5, NRG3 [PMID 14734786].
- Found in complexes with one another: FZD5, NRG4 [PMID 14734786].
- Found in complexes with one another: FZD5, NTF3 [PMID 14734786].
- Found in complexes with one another: FZD5, NTF4 [PMID 14734786].
- Found in complexes with one another: FZD5, OXT [PMID 14734786].
- Found in complexes with one another: FZD5, PDGFA [PMID 14734786].
- Found in complexes with one another: FZD5, PDGFB [PMID 14734786].
- Found in complexes with one another: FZD5, POMC [PMID 14734786].
- Found in complexes with one another: FZD5, PPY [PMID 14734786].
- Found in complexes with one another: FZD5, PRL [PMID 14734786].
- Found in complexes with one another: FZD5, PRLH [PMID 14734786].
- Found in complexes with one another: FZD5, PYY [PMID 14734786].
- Found in complexes with one another: FZD5, SCT [PMID 14734786].
- Found in complexes with one another: FZD5, SHH [PMID 14734786].
- Found in complexes with one another: FZD5, SST [PMID 14734786].
- Found in complexes with one another: FZD5, TAC1 [PMID 14734786].
- Found in complexes with one another: FZD5, TAC3 [PMID 14734786].
- Found in complexes with one another: FZD5, TGFA [PMID 14734786].
- Found in complexes with one another: FZD5, TGFB1 [PMID 14734786].
- Found in complexes with one another: FZD5, TGFB2 [PMID 14734786].
- Found in complexes with one another: FZD5, TGFB3 [PMID 14734786].
- Found in complexes with one another: FZD5, THPO [PMID 14734786].
- Found in complexes with one another: FZD5, TNF [PMID 14734786].
- Found in complexes with one another: FZD5, TNFSF10 [PMID 14734786].
- Found in complexes with one another: FZD5, TRH [PMID 14734786].
- Found in complexes with one another: FZD5, TSHB [PMID 14734786].
- Found in complexes with one another: FZD5, TXLNA [PMID 14734786].
- Found in complexes with one another: FZD5, VEGFA [PMID 14734786].
- Found in complexes with one another: FZD5, VEGFB [PMID 14734786].
- Found in complexes with one another: FZD5, VEGFC [PMID 14734786].
- Found in complexes with one another: FZD5, VEGFD [PMID 14734786].
- Found in complexes with one another: FZD5, VIP [PMID 14734786].
- Found in complexes with one another: FZD5, WNT1 [PMID 14734786].
- Found in complexes with one another: FZD5, WNT10A [PMID 14734786].
- Found in complexes with one another: FZD5, WNT10B [PMID 14734786].
- Found in complexes with one another: FZD5, WNT11 [PMID 14734786].
- Found in complexes with one another: FZD5, WNT16 [PMID 14734786].
- Found in complexes with one another: FZD5, WNT2 [PMID 14734786].
- Found in complexes with one another: FZD5, WNT2B [PMID 14734786].
- Found in complexes with one another: FZD5, WNT3 [PMID 14734786].
- Found in complexes with one another: FZD5, WNT3A [PMID 14734786].
- Found in complexes with one another: FZD5, WNT4 [PMID 14734786].
- Found in complexes with one another: FZD5, WNT5A [PMID 14734786].
- Found in complexes with one another: FZD5, WNT5B [PMID 14734786].
- Found in complexes with one another: FZD5, WNT6 [PMID 14734786].
- Found in complexes with one another: FZD5, WNT7A [PMID 14734786].
- Found in complexes with one another: FZD5, WNT7B [PMID 14734786].
- Found in complexes with one another: FZD5, WNT8A [PMID 14734786].
- Found in complexes with one another: FZD5, WNT8B [PMID 14734786].
- Found in complexes with one another: FZD5, WNT9A [PMID 14734786].
- Found in complexes with one another: FZD5, WNT9B [PMID 14734786].
- Found in complexes with one another: FZD6, GNAS, GNB3, GNGT2 [PMID 14734786].
- Found in complexes with one another: FZD6, GNB5 [PMID 14734786].
- Found in complexes with one another: AGT, FZD6 [PMID 14734786].
- Found in complexes with one another: AREG, FZD6 [PMID 14734786].
- Found in complexes with one another: AVP, FZD6 [PMID 14734786].
- Found in complexes with one another: BDNF, FZD6 [PMID 14734786].
- Found in complexes with one another: BMP10, FZD6 [PMID 14734786].
- Found in complexes with one another: BMP15, FZD6 [PMID 14734786].
- Found in complexes with one another: BMP2, FZD6 [PMID 14734786].
- Found in complexes with one another: BMP3, FZD6 [PMID 14734786].
- Found in complexes with one another: BMP4, FZD6 [PMID 14734786].
- Found in complexes with one another: BMP5, FZD6 [PMID 14734786].
- Found in complexes with one another: BMP6, FZD6 [PMID 14734786].
- Found in complexes with one another: BMP7, FZD6 [PMID 14734786].
- Found in complexes with one another: BMP8B, FZD6 [PMID 14734786].
- Found in complexes with one another: BTC, FZD6 [PMID 14734786].
- Found in complexes with one another: CALCA, FZD6 [PMID 14734786].
- Found in complexes with one another: CALCB, FZD6 [PMID 14734786].
- Found in complexes with one another: CCK, FZD6 [PMID 14734786].
- Found in complexes with one another: CD40LG, FZD6 [PMID 14734786].
- Found in complexes with one another: CD80, FZD6 [PMID 14734786].
- Found in complexes with one another: CD86, FZD6 [PMID 14734786].
- Found in complexes with one another: CGA, FZD6 [PMID 14734786].
- Found in complexes with one another: CRH, FZD6 [PMID 14734786].
- Found in complexes with one another: CSF2, FZD6 [PMID 14734786].
- Found in complexes with one another: CSF3, FZD6 [PMID 14734786].
- Found in complexes with one another: CXCL8, FZD6 [PMID 14734786].
- Found in complexes with one another: DBI, FZD6 [PMID 14734786].
- Found in complexes with one another: DHH, FZD6 [PMID 14734786].
- Found in complexes with one another: DLL1, FZD6 [PMID 14734786].
- Found in complexes with one another: DLL3, FZD6 [PMID 14734786].
- Found in complexes with one another: DLL4, FZD6 [PMID 14734786].
- Found in complexes with one another: EDN1, FZD6 [PMID 14734786].
- Found in complexes with one another: EDN2, FZD6 [PMID 14734786].
- Found in complexes with one another: EDN3, FZD6 [PMID 14734786].
- Found in complexes with one another: EGF, FZD6 [PMID 14734786].
- Found in complexes with one another: EPO, FZD6 [PMID 14734786].
- Found in complexes with one another: EREG, FZD6 [PMID 14734786].
- Found in complexes with one another: FASLG, FZD6 [PMID 14734786].
- Found in complexes with one another: FGF1, FZD6 [PMID 14734786].
- Found in complexes with one another: FGF10, FZD6 [PMID 14734786].
- Found in complexes with one another: FGF11, FZD6 [PMID 14734786].
- Found in complexes with one another: FGF13, FZD6 [PMID 14734786].
- Found in complexes with one another: FGF14, FZD6 [PMID 14734786].
- Found in complexes with one another: FGF16, FZD6 [PMID 14734786].
- Found in complexes with one another: FGF17, FZD6 [PMID 14734786].
- Found in complexes with one another: FGF18, FZD6 [PMID 14734786].
- Found in complexes with one another: FGF19, FZD6 [PMID 14734786].
- Found in complexes with one another: FGF2, FZD6 [PMID 14734786].
- Found in complexes with one another: FGF20, FZD6 [PMID 14734786].
- Found in complexes with one another: FGF21, FZD6 [PMID 14734786].
- Found in complexes with one another: FGF22, FZD6 [PMID 14734786].
- Found in complexes with one another: FGF23, FZD6 [PMID 14734786].
- Found in complexes with one another: FGF3, FZD6 [PMID 14734786].
- Found in complexes with one another: FGF4, FZD6 [PMID 14734786].
- Found in complexes with one another: FGF5, FZD6 [PMID 14734786].
- Found in complexes with one another: FGF6, FZD6 [PMID 14734786].
- Found in complexes with one another: FGF7, FZD6 [PMID 14734786].
- Found in complexes with one another: FGF8, FZD6 [PMID 14734786].
- Found in complexes with one another: FGF9, FZD6 [PMID 14734786].
- Found in complexes with one another: FSHB, FZD6 [PMID 14734786].
- Found in complexes with one another: FZD6, GAL [PMID 14734786].
- Found in complexes with one another: FZD6, GAST [PMID 14734786].
- Found in complexes with one another: FZD6, GCG [PMID 14734786].
- Found in complexes with one another: FZD6, GDF10 [PMID 14734786].
- Found in complexes with one another: FZD6, GDF11 [PMID 14734786].
- Found in complexes with one another: FZD6, GDF2 [PMID 14734786].
- Found in complexes with one another: FZD6, GDF3 [PMID 14734786].
- Found in complexes with one another: FZD6, GDF5 [PMID 14734786].
- Found in complexes with one another: FZD6, GDF6 [PMID 14734786].
- Found in complexes with one another: FZD6, GDF7 [PMID 14734786].
- Found in complexes with one another: FZD6, GDF9 [PMID 14734786].
- Found in complexes with one another: FZD6, GDNF [PMID 14734786].
- Found in complexes with one another: FZD6, GH1 [PMID 14734786].
- Found in complexes with one another: FZD6, GHRH [PMID 14734786].
- Found in complexes with one another: FZD6, GIP [PMID 14734786].
- Found in complexes with one another: FZD6, GNRH1 [PMID 14734786].
- Found in complexes with one another: FZD6, GRP [PMID 14734786].
- Found in complexes with one another: FZD6, HBEGF [PMID 14734786].
- Found in complexes with one another: FZD6, HGF [PMID 14734786].
- Found in complexes with one another: FZD6, IFNA1 [PMID 14734786].
- Found in complexes with one another: FZD6, IFNA10 [PMID 14734786].
- Found in complexes with one another: FZD6, IFNA13 [PMID 14734786].
- Found in complexes with one another: FZD6, IFNA14 [PMID 14734786].
- Found in complexes with one another: FZD6, IFNA16 [PMID 14734786].
- Found in complexes with one another: FZD6, IFNA17 [PMID 14734786].
- Found in complexes with one another: FZD6, IFNA2 [PMID 14734786].
- Found in complexes with one another: FZD6, IFNA21 [PMID 14734786].
- Found in complexes with one another: FZD6, IFNA4 [PMID 14734786].
- Found in complexes with one another: FZD6, IFNA5 [PMID 14734786].
- Found in complexes with one another: FZD6, IFNA6 [PMID 14734786].
- Found in complexes with one another: FZD6, IFNA7 [PMID 14734786].
- Found in complexes with one another: FZD6, IFNA8 [PMID 14734786].
- Found in complexes with one another: FZD6, IFNB1 [PMID 14734786].
- Found in complexes with one another: FZD6, IFNG [PMID 14734786].
- Found in complexes with one another: FZD6, IFNW1 [PMID 14734786].
- Found in complexes with one another: FZD6, IGF1 [PMID 14734786].
- Found in complexes with one another: FZD6, IGF2 [PMID 14734786].
- Found in complexes with one another: FZD6, IHH [PMID 14734786].
- Found in complexes with one another: FZD6, IL10 [PMID 14734786].
- Found in complexes with one another: FZD6, IL11 [PMID 14734786].
- Found in complexes with one another: FZD6, IL12A [PMID 14734786].
- Found in complexes with one another: FZD6, IL12B [PMID 14734786].
- Found in complexes with one another: FZD6, IL13 [PMID 14734786].
- Found in complexes with one another: FZD6, IL15 [PMID 14734786].
- Found in complexes with one another: FZD6, IL16 [PMID 14734786].
- Found in complexes with one another: FZD6, IL17A [PMID 14734786].
- Found in complexes with one another: FZD6, IL18 [PMID 14734786].
- Found in complexes with one another: FZD6, IL1A [PMID 14734786].
- Found in complexes with one another: FZD6, IL1B [PMID 14734786].
- Found in complexes with one another: FZD6, IL3 [PMID 14734786].
- Found in complexes with one another: FZD6, IL4 [PMID 14734786].
- Found in complexes with one another: FZD6, IL5 [PMID 14734786].
- Found in complexes with one another: FZD6, IL6 [PMID 14734786].
- Found in complexes with one another: FZD6, IL7 [PMID 14734786].
- Found in complexes with one another: FZD6, IL9 [PMID 14734786].
- Found in complexes with one another: FZD6, INHA [PMID 14734786].
- Found in complexes with one another: FZD6, INHBA [PMID 14734786].
- Found in complexes with one another: FZD6, INHBB [PMID 14734786].
- Found in complexes with one another: FZD6, INHBC [PMID 14734786].
- Found in complexes with one another: FZD6, INHBE [PMID 14734786].
- Found in complexes with one another: FZD6, INS [PMID 14734786].
- Found in complexes with one another: FZD6, JAG1 [PMID 14734786].
- Found in complexes with one another: FZD6, JAG2 [PMID 14734786].
- Found in complexes with one another: FZD6, KITLG [PMID 14734786].
- Found in complexes with one another: FZD6, KNG1 [PMID 14734786].
- Found in complexes with one another: FZD6, LEP [PMID 14734786].
- Found in complexes with one another: FZD6, LHB [PMID 14734786].
- Found in complexes with one another: FZD6, LIF [PMID 14734786].
- Found in complexes with one another: FZD6, LTA [PMID 14734786].
- Found in complexes with one another: FZD6, MLN [PMID 14734786].
- Found in complexes with one another: FZD6, MSTN [PMID 14734786].
- Found in complexes with one another: FZD6, NDP [PMID 14734786].
- Found in complexes with one another: FZD6, NGF [PMID 14734786].
- Found in complexes with one another: FZD6, NODAL [PMID 14734786].
- Found in complexes with one another: FZD6, NPPA [PMID 14734786].
- Found in complexes with one another: FZD6, NPY [PMID 14734786].
- Found in complexes with one another: FZD6, NRG1 [PMID 14734786].
- Found in complexes with one another: FZD6, NRG2 [PMID 14734786].
- Found in complexes with one another: FZD6, NRG3 [PMID 14734786].
- Found in complexes with one another: FZD6, NRG4 [PMID 14734786].
- Found in complexes with one another: FZD6, NTF3 [PMID 14734786].
- Found in complexes with one another: FZD6, NTF4 [PMID 14734786].
- Found in complexes with one another: FZD6, OXT [PMID 14734786].
- Found in complexes with one another: FZD6, PDGFA [PMID 14734786].
- Found in complexes with one another: FZD6, PDGFB [PMID 14734786].
- Found in complexes with one another: FZD6, POMC [PMID 14734786].
- Found in complexes with one another: FZD6, PPY [PMID 14734786].
- Found in complexes with one another: FZD6, PRL [PMID 14734786].
- Found in complexes with one another: FZD6, PRLH [PMID 14734786].
- Found in complexes with one another: FZD6, PYY [PMID 14734786].
- Found in complexes with one another: FZD6, SCT [PMID 14734786].
- Found in complexes with one another: FZD6, SHH [PMID 14734786].
- Found in complexes with one another: FZD6, SST [PMID 14734786].
- Found in complexes with one another: FZD6, TAC1 [PMID 14734786].
- Found in complexes with one another: FZD6, TAC3 [PMID 14734786].
- Found in complexes with one another: FZD6, TGFA [PMID 14734786].
- Found in complexes with one another: FZD6, TGFB1 [PMID 14734786].
- Found in complexes with one another: FZD6, TGFB2 [PMID 14734786].
- Found in complexes with one another: FZD6, TGFB3 [PMID 14734786].
- Found in complexes with one another: FZD6, THPO [PMID 14734786].
- Found in complexes with one another: FZD6, TNF [PMID 14734786].
- Found in complexes with one another: FZD6, TNFSF10 [PMID 14734786].
- Found in complexes with one another: FZD6, TRH [PMID 14734786].
- Found in complexes with one another: FZD6, TSHB [PMID 14734786].
- Found in complexes with one another: FZD6, TXLNA [PMID 14734786].
- Found in complexes with one another: FZD6, VEGFA [PMID 14734786].
- Found in complexes with one another: FZD6, VEGFB [PMID 14734786].
- Found in complexes with one another: FZD6, VEGFC [PMID 14734786].
- Found in complexes with one another: FZD6, VEGFD [PMID 14734786].
- Found in complexes with one another: FZD6, VIP [PMID 14734786].
- Found in complexes with one another: FZD6, WNT1 [PMID 14734786].
- Found in complexes with one another: FZD6, WNT10A [PMID 14734786].
- Found in complexes with one another: FZD6, WNT10B [PMID 14734786].
- Found in complexes with one another: FZD6, WNT11 [PMID 14734786].
- Found in complexes with one another: FZD6, WNT16 [PMID 14734786].
- Found in complexes with one another: FZD6, WNT2 [PMID 14734786].
- Found in complexes with one another: FZD6, WNT2B [PMID 14734786].
- Found in complexes with one another: FZD6, WNT3 [PMID 14734786].
- Found in complexes with one another: FZD6, WNT3A [PMID 14734786].
- Found in complexes with one another: FZD6, WNT4 [PMID 14734786].
- Found in complexes with one another: FZD6, WNT5A [PMID 14734786].
- Found in complexes with one another: FZD6, WNT5B [PMID 14734786].
- Found in complexes with one another: FZD6, WNT6 [PMID 14734786].
- Found in complexes with one another: FZD6, WNT7A [PMID 14734786].
- Found in complexes with one another: FZD6, WNT7B [PMID 14734786].
- Found in complexes with one another: FZD6, WNT8A [PMID 14734786].
- Found in complexes with one another: FZD6, WNT8B [PMID 14734786].